Organism: Mus musculus
Source: miRTarBase
Content: experimentally tested microRNA to target interactions; genes are those of the organism named

Weak evidence from HITS-CLIP聽, PMID 24038734 (3):
Cd99, Gnl3l, Ptpn3

microRNA: hsa-miR-6134
